Pathway: L-isoleucine biosynthesis
Organism: Xylella fastidiosa (strain Temecula1 / ATCC 700964)

Class: Amino-acid biosynthesis

Sub-pathway: L-isoleucine from 2-oxobutanoate
Step 2 of 4: Ketol-acid reductoisomerase (NADP(+)), gene ilvC (PD_1043), UniProt Q87CM2, EC 1.1.1.86
  (2R)-2,3-dihydroxy-3-methylbutanoate + NADP(+) = (2S)-2-acetolactate + NADPH + H(+) [RHEA:22068]
  (2R,3R)-2,3-dihydroxy-3-methylpentanoate + NADP(+) = (S)-2-ethyl-2-hydroxy-3-oxobutanoate + NADPH + H(+) [RHEA:13493]
  Cofactors: Mg(2+)
  Function: Involved in the biosynthesis of branched-chain amino acids (BCAA). Catalyzes an alkyl-migration followed by a ketol-acid reduction of (S)-2-acetolactate (S2AL) to yield (R)-2,3-dihydroxy-isovalerate. In the isomerase reaction, S2AL is rearranged via a Mg-dependent methyl migration to produce 3-hydroxy-3-methyl-2-ketobutyrate (HMKB). In the reductase reaction, this 2-ketoacid undergoes a metal-dependent reduction by NADPH to yield (R)-2,3-dihydroxy-isovalerate.
  Evidence for the pathway: by sequence model
Step 3 of 4: Dihydroxy-acid dehydratase, gene ilvD (PD_0074), UniProt Q87F63, EC 4.2.1.9
  (2R)-2,3-dihydroxy-3-methylbutanoate => 3-methyl-2-oxobutanoate + H2O [RHEA:24809]
  (2R,3R)-2,3-dihydroxy-3-methylpentanoate => (S)-3-methyl-2-oxopentanoate + H2O [RHEA:27694]
  Cofactors: [2Fe-2S] cluster, Mg(2+)
  Function: Functions in the biosynthesis of branched-chain amino acids. Catalyzes the dehydration of (2R,3R)-2,3-dihydroxy-3-methylpentanoate (2,3-dihydroxy-3-methylvalerate) into 2-oxo-3-methylpentanoate (2-oxo-3-methylvalerate) and of (2R)-2,3-dihydroxy-3-methylbutanoate (2,3-dihydroxyisovalerate) into 2-oxo-3-methylbutanoate (2-oxoisovalerate), the penultimate precursor to L-isoleucine and L-valine, respectively.
  Evidence for the pathway: by sequence model
